PDLIM1: pathway-derived functional interactions
Reactome functional interaction network. Organism: Homo sapiens.

- PDLIM1 is acted on by [expression control] NR3C1.